EC 1.3.99.16: Isoquinoline 1-oxidoreductase (BRENDA)
Reaction: Isoquinoline + acceptor + H2O = isoquinolin-1(2H)-one + reduced acceptor
Class: Oxidoreductases > Acting on the CH-CH group of donors > With unknown physiological acceptors
Synonyms: Reductase, isoquinoline, Isoquinoline hydroxylase, Isoquinoline oxidase, IOR

Stephan, I.; Tshisuaka, B.; Fetzner, S.; Lingens, F. Quinaldine 4-oxidase from Arthrobacter sp. Ru61a, a versatile procaryotic molybdenum-containing hydroxylase active towards N-containing heterocyclic compounds and aromatic aldehydes (1996), Eur. J. Biochem., 236, 155-162.
Organisms: Brevundimonas diminuta
Substrates and products: isoquinoline + 2-(4-iodophenyl)-3-(4-nitrophenyl)-5-phenyl-tetrazolium chloride + H2O <=> isoquinolin-1(2H)-one + reduced 2-(4-iodophenyl)-3-(4-nitrophenyl)-5-phenyl-tetrazolium chloride; isoquinoline + acceptor + H2O -> 1-oxoisoquinoline + reduced acceptor (acceptor: ferricyanide, 1,4-benzoquinone, cytochrome c, 2,6-dichloroindophenol,2-(4-iodophenyl)-3-(4-nitrophenyl)-5-phenyl-tetrazolium chloride, phenazine methosulfate, thionine, nitroblue tetrazolium, Meldola's blue); phthalazine + acceptor + H2O -> 1-oxophthalazine + reduced acceptor; quinazoline + acceptor + H2O -> 4-oxoquinazoline + reduced acceptor
KM: 0.016 mM for Isoquinoline (with 2-(4-iodophenyl)-3-(4-nitrophenyl)-5-phenyl-tetrazolium chloride as cosubstrate); 1.34 mM for 2-(4-iodophenyl)-3-(4-nitrophenyl)-5-phenyl-tetrazolium chloride (with isoquinoline as cosubstrate)

Lehmann, M.; Tshisuaka, B.; Fetzner, S.; Roger, P.; Lingens, F. Purification and characterization of isoquinoline 1-oxidoreductase from Pseudomonas diminuata 7, a novel molybdenum-containing hydroxylase (1994), J. Biol. Chem., 269, 11254-11260.
Organisms: Brevundimonas diminuta, Brevundimonas diminuta 7
Natural substrates and products: Isoquinoline + acceptor + H2O -> ? (first enzyme of the isoquinoline catabolism) [Brevundimonas diminuta, Brevundimonas diminuta 7]
Substrates and products: 5-hydroxyisoquinoline + acceptor + H2O -> 1,5-dihydroisoquinoline + reduced acceptor [Brevundimonas diminuta, Brevundimonas diminuta 7]; isoquinoline + acceptor + H2O -> 1-oxo-1,2-dihydroisoquinoline + reduced acceptor (acceptors: 2-(4-iodophenyl)-3-(4-nitrophenyl)-5-phenyl-tetrazolium chloride, formazan, medola's blue, N-methyldibenzylpyrazine methylsulfate, nitroblue tetrazolium chloride, cytochrome c, ferricyanide, 1,2-benzoquinone) [Brevundimonas diminuta, Brevundimonas diminuta 7]; phthalazine + acceptor + H2O -> 1-oxophthalazine + reduced acceptor (at 89% of the activity compared to isoquinoline) [Brevundimonas diminuta, Brevundimonas diminuta 7]; quinazoline + acceptor + H2O -> 4-hydroxyquinazoline + reduced acceptor (at 45% of the activity compared to isoquinoline) [Brevundimonas diminuta, Brevundimonas diminuta 7]
Cofactors: enzyme contains no FAD [Brevundimonas diminuta]; Pterin molybdenum cofactor [Brevundimonas diminuta]
Metals and ions: Iron (enzyme contains 3.95 g-atom of iron per mol of enzyme. The iron and the acid-labile sulfur are arranged in two (2Fe-2S) clusters) [Brevundimonas diminuta]; Mo (enzyme contains 0.85 g-atom of molybdenum per mol of enzyme) [Brevundimonas diminuta]
Inhibitors (-): 1,10-phenanthroline [Brevundimonas diminuta]; 5-Hydroxyisoquinoline (rapid and very effective inactivation in presence as well as in absence of the electron acceptors iodonitrotetrazolium chloride, phenazine methosulfate or ferricyanide) [Brevundimonas diminuta]; arsenite [Brevundimonas diminuta]; CN- [Brevundimonas diminuta]; Isoquinoline (slow inhibition in absence of an electron acceptor) [Brevundimonas diminuta]; methanol [Brevundimonas diminuta]; p-hydroxymercuribenzoate [Brevundimonas diminuta]
Specific activity: 13.87 µmol/min/mg [Brevundimonas diminuta]
Subunits: dimer (1 * 80000 + 1 * 16000, SDS-PAGE) [Brevundimonas diminuta]
Molecular weight: 16000 Da (1 * 80000 + 1 * 16000, SDS-PAGE) [Brevundimonas diminuta]; 80000 Da (1 * 80000 + 1 * 16000, SDS-PAGE) [Brevundimonas diminuta]; 93000-95000 Da (gel filtration, analytical ultracentrifugation) [Brevundimonas diminuta]
pH optimum: 8.5 [Brevundimonas diminuta]
Temperature optimum: 55-60 °C [Brevundimonas diminuta]
Thermal stability: 60 °C (5 min, rapid decrease of activity above) [Brevundimonas diminuta]

Lehmann, M.; Tshisuaka, B.; Fetzner, S.; Lingens, F. Molecular cloning of the isoquinoline 1-oxidoreductase genes from Pseudomonas diminuata 7, structural analysis of IorA and IorB, and sequence comparisons with other molybdenum-containing hydroxylases (1995), J. Biol. Chem., 270, 14420-14429.
Organisms: Brevundimonas diminuta, Brevundimonas diminuta 7
Cofactors: Pterin molybdenum cofactor (the enzyme contains a pterin molybdenum cofactor with a monooxo-monosulfido-type molybdenum center) [Brevundimonas diminuta]
Localisation: cell membrane (possibly associated with) [Brevundimonas diminuta]
Subunits: dimer (1 * 16399 + 1 * 84429, calculation from nucleotide sequence) [Brevundimonas diminuta]
Molecular weight: 16399 Da (1 * 16399 + 1 * 84429, calculation from nucleotide sequence) [Brevundimonas diminuta]; 84429 Da (1 * 16399 + 1 * 84429, calculation from nucleotide sequence) [Brevundimonas diminuta]
Cloning: comparative sequence analysis of the iorA and iorB genes [Brevundimonas diminuta]

Boer, D.R.; Mueller, A.; Fetzner, S.; Lowe, D.J.; Romao, M.J. On the purification and preliminary crystallographic analysis of isoquinoline 1-oxidoreductase from Brevundimonas diminuta 7 (2005), Acta Crystallogr. Sect. F, F61, 137-140.
Organisms: Brevundimonas diminuta, Brevundimonas diminuta 7
Purification: including Triton X-100 in a precipitation step [Brevundimonas diminuta]

Israel, I.; Sohni, M.; Fetzner, S. Expression of the iorAB genes from Brevundimonas diminuta 7 encoding the molybdenum hydroxylase isoquinoline 1-oxidoreductase in Pseudomonas putida (2002), FEMS Microbiol. Lett., 210, 123-127.
Organisms: Brevundimonas diminuta, Brevundimonas diminuta 7
Protein: iorA (Q51697), iorB (Q51698) (iorA (Q51697): alpha-subunit; iorB (Q51698): beta-subunit) [Brevundimonas diminuta, Brevundimonas diminuta 7]
Cofactors: iron-sulfur centre (two distinct 2Fe-2S clusters) [Brevundimonas diminuta]; molybdopterin cytosine dinucleotide [Brevundimonas diminuta]
Variants: expression of recombinant enzyme in Pseudomonas putida as a catalytically active enzyme requires the presence of quinoline and accessory gene(s) encoding product(s) essential for the assembly of enzyme or which are part of a quinoline regulon [Brevundimonas diminuta]

Boer, D.R.; Mueller, A.; Fetzner, S.; Lowe, D.J.; Romao, M.J. On the purification and preliminary crystallographic analysis of isoquinoline 1-oxidoreductase from Brevundimonas diminuta 7 (2005), Acta Crystallogr. Sect. F, 61, 137-140.
Organisms: Brevundimonas diminuta, Brevundimonas diminuta 7
Metals and ions: Fe2+ (two (2Fe+2S) clusters) [Brevundimonas diminuta]
Crystal structure: by the hanging-drop vapour-diffusion method, using two different crystallization buffers, streak-seeding and cross-linking are essential to obtain well diffracting crystals [Brevundimonas diminuta]
Purification: by two cation-exchange chromatography steps, applying Triton X-100 overcomes retention problems of IOR in the first cation-exchange chromatography step [Brevundimonas diminuta]
Names used: IOR [Brevundimonas diminuta]